Transport systems of one family in the Transporter Classification Database (Putative transport proteins).

Uncharacterized protein of 6 TMSs in a 3 + 3 TMS arrangement.
  Example: UP of Candidatus Prometheoarchaeum syntrophicum
  Protein: WP_147664854 - WP_147664854.1 hypothetical protein - Candidatus Prometheoarchaeum syntrophicum - 6 TMS

Uncharacterized protein of 210 aas and 6 TMSs in a 3 + 3 TMS arrangement.
  Example: UP of Paenibacillus antibioticophila
  Protein: WP_044477761.1 - hypothetical protein - Paenibacillus antibioticophila - 6 TMS

Uncharacterized protein of 227 aas and 6 TMSs in a 3 + 3 TMS arrangement.
  Example: UP of Gemmatirosa kalamazoonesis
  Protein: WP_104023396.1 - hypothetical protein - Gemmatirosa kalamazoonesis - 6 TMS

Uncharacterized protein of 228 aas and 6 TMSs
  Example: UP of Candidatus Pacebacteria bacterium (groundwater metagenome)
  Protein: OIP74494 - OIP74494.1 hypothetical protein AUK08_00005 - Candidatus Pacebacteria bacterium CG2_30_36_39 - 6 TMS

Name of this entry: The 6 TMS Uncharacterized Archaeal/Bacterial Protein-18 (UABP18) Family (TC 9.B.407).